EC 2.4.1.102: beta-1,3-galactosyl-O-glycosyl-glycoprotein beta-1,6-N-acetylglucosaminyltransferase (BRENDA) (part 4 of 5)
Reaction: UDP-N-acetyl-alpha-D-glucosamine + beta-D-galactosyl-(1->3)-N-acetyl-alpha-D-galactosaminyl-R = UDP + beta-D-galactosyl-(1->3)-[N-acetyl-beta-D-glucosaminyl-(1->6)]-N-acetyl-alpha-D-galactosaminyl-R

Protein in Canis lupus familiaris: studied in [Schachter 1989, Brockhausen 1983, Brockhausen 1985, Williams 1980a, Williams 1980b]
Natural substrates and products in Canis lupus familiaris: overview: structure of O-glycans [Schachter 1989]; UDP-N-acetyl-D-glucosamine + beta-D-galactosyl-1,3-N-acetyl-D-galactosaminyl-R -> UDP + beta-D-galactosyl-1,3-(N-acetyl-beta-D-glucosaminyl-1,6)-N-acetyl-D-galactosaminyl-R (involved in biosynthesis of O-glycans core class 2) [Schachter 1989]; UDP-N-acetyl-D-glucosamine + beta-D-galactosyl-1,3-N-acetyl-D-galactosaminyl-R -> UDP + beta-D-galactosyl-1,3-(N-acetyl-beta-D-glucosaminyl-1,6)-N-acetyl-D-galactosaminyl-R (involved in mucin oligosaccharide biosynthesis) [Schachter 1989, Brockhausen 1983]
Substrates and products in Canis lupus familiaris: no substrate: galactosyl-beta-1,3-N-acetyl-D-galactosamine [Schachter 1989, Williams 1980b]; UDP-N-acetyl-alpha-D-glucosamine + beta-D-galactosyl-1,3-N-acetyl-alpha-D-galactosaminyl-2-nitrophenyl -> UDP + beta-D-galactosyl-1,3-(N-acetyl-beta-D-glucosaminyl-1,6)-N-acetyl-alpha-D-galactosaminyl-2-nitrophenyl [Schachter 1989, Williams 1980b]; UDP-N-acetyl-alpha-D-glucosamine + beta-D-galactosyl-1,3-N-acetyl-alpha-D-galactosaminyl-4-nitrophenyl -> UDP + beta-D-galactosyl-1,3-(N-acetyl-beta-D-glucosaminyl-1,6)-N-acetyl-alpha-D-galactosaminyl-4-nitrophenyl [Schachter 1989, Williams 1980b]; UDP-N-acetyl-alpha-D-glucosamine + beta-D-galactosyl-1,3-N-acetyl-alpha-D-galactosaminyl-benzyl -> UDP + beta-D-galactosyl-1,3-(N-acetyl-beta-D-glucosaminyl-1,6)-N-acetyl-D- galactosaminyl-benzyl [Schachter 1989, Williams 1980b]; UDP-N-acetyl-alpha-D-glucosamine + beta-D-galactosyl-1,3-N-acetyl-alpha-D-galactosaminyl-methyl -> UDP + beta-D-galactosyl-1,3-(N-acetyl-beta-D-glucosaminyl-1,6)-N-acetyl-D- galactosaminyl-methyl [Schachter 1989, Williams 1980b]; UDP-N-acetyl-alpha-D-glucosamine + beta-D-galactosyl-1,3-N-acetyl-alpha-D-galactosaminyl-phenyl -> UDP + beta-D-galactosyl-1,3-(N-acetyl-beta-D-glucosaminyl-1,6)-N-acetyl-D- galactosaminyl-phenyl [Schachter 1989]; UDP-N-acetyl-alpha-D-glucosamine + beta-D-galactosyl-1,3-N-acetyl-beta-D-galactosaminyl-4-nitrophenyl -> UDP + beta-D-galactosyl-1,3-(N-acetyl-beta-D-glucosaminyl-1,6)-N-acetyl-D- galactosaminyl-4-nitrophenyl [Schachter 1989]; UDP-N-acetyl-alpha-D-glucosamine + porcine submaxillary mucin polypeptide -> ? [Schachter 1989, Williams 1980b]; UDP-N-acetyl-D-glucosamine + beta-D-galactosyl-1,3-N-acetyl-D-galactosamine -> UDP + beta-D-galactosyl-1,3-(N-acetyl-beta-D-glucosaminyl-1,6)-N-acetyl-D-galactosamine [Schachter 1989, Williams 1980b]; UDP-N-acetyl-D-glucosamine + beta-D-galactosyl-1,3-N-acetyl-D-galactosaminyl-benzyl -> UDP + beta-D-galactosyl-1,3-(N-acetyl-beta-D-glucosaminyl-1,6)-N-acetyl-D-galactosaminyl-benzyl [Schachter 1989, Brockhausen 1983, Williams 1980a, Williams 1980b]; UDP-N-acetyl-D-glucosamine + beta-D-galactosyl-1,3-N-acetyl-D-galactosaminyl-methyl -> UDP + beta-D-galactosyl-1,3-(N-acetyl-beta-D-glucosaminyl-1,6)-N-acetyl-D-galactosaminyl-methyl [Schachter 1989, Williams 1980b]; UDP-N-acetyl-D-glucosamine + beta-D-galactosyl-1,3-N-acetyl-D-galactosaminyl-o-nitrophenyl -> UDP + beta-D-galactosyl-1,3-(N-acetyl-beta-D-glucosaminyl-1,6)-N-acetyl-D-galactosaminyl-o-nitrophenyl [Schachter 1989, Brockhausen 1983, Williams 1980b]
Substrates and products in Canis lupus familiaris: UDP-N-acetyl-D-glucosamine + beta-D-galactosyl-1,3-N-acetyl-D-galactosaminyl-p-nitrophenyl -> UDP + beta-D-galactosyl-1,3-(N-acetyl-beta-D-glucosaminyl-1,6)-N-acetyl-D-galactosaminyl-p-nitrophenyl [Schachter 1989, Williams 1980b]; UDP-N-acetyl-D-glucosamine + beta-D-galactosyl-1,3-N-acetyl-D-galactosaminyl-phenyl -> UDP + beta-D-galactosyl-1,3-(N-acetyl-beta-D-glucosaminyl-1,6)-N-acetyl-D-galactosaminyl-phenyl [Schachter 1989, Williams 1980a]; UDP-N-acetyl-D-glucosamine + beta-D-galactosyl-1,3-N-acetyl-D-galactosaminyl-R -> UDP + beta-D-galactosyl-1,3-(N-acetyl-beta-D-glucosaminyl-1,6)-N-acetyl-D-galactosaminyl-R (i.e. core class 1, R: polypeptide; product: i.e. core class 2) [Schachter 1989]; UDP-N-acetyl-D-glucosamine + fucosyl-alpha-1,2-galactosyl-beta-1,3-N-acetyl-D-galactosaminyl-R -> UDP + fucosyl-alpha-1,2-galactosyl-beta-1,3-(N-acetyl-beta-D-glucosaminyl-1,6)-N-acetyl-D-galactosaminyl-R (low activity) [Schachter 1989]; UDP-N-acetyl-D-glucosamine + N-acetylgalactosaminyl-Ser(Thr)-mucin -> ? [Schachter 1989]; UDP-N-acetyl-D-glucosamine + submaxillary mucin polypeptide -> ? (porcine acceptor substrate) [Schachter 1989, Williams 1980b]; UDP-N-acetyl-D-glucosamine + beta-D-galactosyl-1,3-N-acetyl-D-galactosaminyl-R -> UDP + beta-D-galactosyl-1,3-(N-acetyl-beta-D-glucosaminyl-1,6)-N-acetyl-D-galactosaminyl-R (product: i.e. core class 2) [Brockhausen 1983, Williams 1980a]; UDP-N-acetyl-D-glucosamine + beta-D-galactosyl-1,3-N-acetyl-D-galactosaminyl-R -> UDP + beta-D-galactosyl-1,3-(N-acetyl-beta-D-glucosaminyl-1,6)-N-acetyl-D-galactosaminyl-R [Brockhausen 1985]; UDP-N-acetyl-D-glucosamine + asialo-alpha1 acid glycoprotein -> ? [Williams 1980a, Williams 1980b]; UDP-N-acetyl-D-glucosamine + asialo-blood group A negative PSM -> ? (acceptor contains no fucose) [Williams 1980a]; UDP-N-acetyl-D-glucosamine + submaxillary mucin polypeptide -> ? (porcine or ovine origin of acceptor substrate) [Williams 1980a]; no substrates: lactose, Galbeta1-3GlcNAc, L-Fucalpha1-2Galbeta1-3GalNAc-OH, alpha- and beta-methylglycosides of galactose [Williams 1980b]; UDP-N-acetyl-alpha-D-glucosamine + beta-D-galactosyl-1,3-N-acetyl-alpha-D-galactosamine -> UDP + beta-D-galactosyl-1,3-(N-acetyl-beta-D-glucosaminyl-1,6)-N-acetyl-D- galactosamine [Williams 1980b]; UDP-N-acetyl-D-glucosamine + antifreeze glycoprotein polypeptide -> ? [Williams 1980b]; UDP-N-acetyl-D-glucosamine + asialo-submaxillary mucin -> ? (ovine asialo-submaxillary mucin) [Williams 1980b]
Substrates and products in Canis lupus familiaris: UDP-N-acetyl-D-glucosamine + asialofetuin -> ? (low activity) [Williams 1980b]; UDP-N-acetyl-D-glucosamine + beta-D-galactosyl-1,3-N-acetyl-D-galactosaminyl-R -> UDP + beta-D-galactosyl-1,3-(N-acetyl-beta-D-glucosaminyl-1,6)-N-acetyl-D-galactosaminyl-R (substrate specificity; product: i.e. core class 2) [Williams 1980b]; UDP-N-acetyl-D-glucosamine + D-fucosyl-beta-1,3-N-acetyl-alpha-D-galactosaminyl-benzyl -> UDP + D-fucosyl-beta-1,3-(N-acetyl-D-glucosaminyl beta-1,6)-N-acetyl-alpha-D-galactosaminyl-benzyl [Williams 1980b]; UDP-N-acetyl-D-glucosamine + fetuin -> ? [Williams 1980b]; UDP-N-acetyl-D-glucosamine + galactosyl-beta-1,3-N-acetyl-beta-D-glucosaminyl-methyl -> UDP + galactosyl-beta-1,3-(N-acetyl-beta-D-glucosaminyl-1,6)-N-acetyl-beta-D-glucosaminyl-methyl [Williams 1980b]; UDP-N-acetyl-D-glucosamine + galactosyl-beta-1,3-N-acetyl-beta-D-glucosaminyl-p-nitrophenyl -> UDP + galactosyl-beta-1,3-(N-acetyl-beta-D-glucosaminyl-1,6)-N-acetyl-beta-D-glucosaminyl-p-nitrophenyl [Williams 1980b]
Metals and ions in Canis lupus familiaris: Mn2+ (slight stimulation, 5 mM, inhibits at higher concentration) [Schachter 1989, Williams 1980a]; Mg2+ (slight stimulation, 5 mM) [Williams 1980a]
Activators (+) in Canis lupus familiaris: Triton X-100 (activation, 0.1% v/v) [Schachter 1989]; Empigen BB (activation, detergent) [Williams 1980a]; Triton X-100 (4fold stimulation at 0.125% v/v) [Williams 1980a]
Inhibitors (-) in Canis lupus familiaris: Mn2+ [Schachter 1989]; Ca2+ (slight inhibition) [Williams 1980a]; EDTA (slight inhibition) [Williams 1980a]; Mn2+ (slight stimulation at 5 mM, inhibition at higher concentrations) [Williams 1980a]; Zn2+ (strong inhibition) [Williams 1980a]
KM in Canis lupus familiaris: 0.52 mM for beta-D-galactosyl-1,3-N-acetyl-alpha-D-galactosaminyl-4-nitrophenyl [Schachter 1989, Williams 1980b]; 0.77 mM for beta-D-galactosyl-1,3-N-acetyl-alpha-D-galactosaminyl-benzyl [Schachter 1989, Williams 1980b]; 0.86 mM for beta-D-galactosyl-1,3-N-acetyl-alpha-D-galactosaminyl-2-nitrophenyl [Schachter 1989, Williams 1980b]; 0.92 mM for beta-D-galactosyl-1,3-N-acetyl-beta-D-galactosaminyl-4-nitrophenyl [Schachter 1989]; 1 mM for UDP-N-acetyl-D-glucosamine [Schachter 1989, Williams 1980a]; 1.2 mM for beta-D-galactosyl-1,3-N-acetyl-alpha-D-galactosaminyl-phenyl [Schachter 1989]; 4.2 mM for beta-D-galactosyl-1,3-N-acetyl-alpha-D-galactosaminyl-methyl [Schachter 1989, Williams 1980b]; 5.2 mM for porcine submaxillary mucin polypeptide [Schachter 1989, Williams 1980b]; 5.2 mM for asialo-blood group A negative PSM [Williams 1980a]; 0.92 mM for beta-D-galactosyl-1,3-N-acetyl-alpha-D-galactosaminyl-4-nitrophenyl [Williams 1980b]; 1.2 mM for beta-D-galactosyl-1,3-N-acetyl-alpha-D-galactosamine [Williams 1980b]; 23 mM for antifreeze glycoprotein polypeptide [Williams 1980b]
Localisation in Canis lupus familiaris: microsome [Schachter 1989, Brockhausen 1985, Williams 1980a, Williams 1980b]
Source tissue in Canis lupus familiaris: submaxillary gland [Schachter 1989, Brockhausen 1983, Brockhausen 1985, Williams 1980a, Williams 1980b]
pH optimum in Canis lupus familiaris: 7 [Schachter 1989, Williams 1980a]
Temperature optimum in Canis lupus familiaris: 30 °C (assay at) [Schachter 1989]; 25 °C (assay at) [Williams 1980a]
Thermal stability in Canis lupus familiaris: 37 °C (decrease of activity, in the presence of Triton X-100) [Schachter 1989]; 25 °C (25°C, 2 h) [Williams 1980a]; 37 °C (unstable) [Williams 1980a]
Stability in Canis lupus familiaris: freeze-thawing, after 2 cycles 13% loss of activity [Williams 1980a]
Storage in Canis lupus familiaris: -70°C, microsomal preparation, detergent-free 0.25 M sucrose suspension, several years [Schachter 1989]; frozen in liquid nitrogen, several months [Williams 1980a]

Protein in Sus scrofa: studied in [Schachter 1989, Mendicino 1998, Kuhns 1993, Brockhausen 1983, Brockhausen 1985, Toki 1994]
Natural substrates and products in Sus scrofa: overview: structure of O-glycans [Schachter 1989]; UDP-N-acetyl-D-glucosamine + beta-D-galactosyl-1,3-N-acetyl-D-galactosaminyl-R -> UDP + beta-D-galactosyl-1,3-(N-acetyl-beta-D-glucosaminyl-1,6)-N-acetyl-D-galactosaminyl-R (involved in biosynthesis of O-glycans core class 2) [Schachter 1989, Kuhns 1993]; UDP-N-acetyl-D-glucosamine + beta-D-galactosyl-1,3-N-acetyl-D-galactosaminyl-R -> UDP + beta-D-galactosyl-1,3-(N-acetyl-beta-D-glucosaminyl-1,6)-N-acetyl-D-galactosaminyl-R (involved in mucin oligosaccharide biosynthesis) [Schachter 1989, Brockhausen 1983]
Substrates and products in Sus scrofa: no substrate: galactosyl-beta-1,3-N-acetyl-D-galactosamine [Schachter 1989]; UDP-N-acetyl-alpha-D-glucosamine + porcine submaxillary mucin polypeptide -> ? [Schachter 1989]; UDP-N-acetyl-D-glucosamine + beta-D-galactosyl-1,3-N-acetyl-D-galactosamine -> UDP + beta-D-galactosyl-1,3-(N-acetyl-beta-D-glucosaminyl-1,6)-N-acetyl-D-galactosamine [Schachter 1989]; UDP-N-acetyl-D-glucosamine + beta-D-galactosyl-1,3-N-acetyl-D-galactosaminyl-benzyl -> UDP + beta-D-galactosyl-1,3-(N-acetyl-beta-D-glucosaminyl-1,6)-N-acetyl-D-galactosaminyl-benzyl [Schachter 1989, Brockhausen 1983]; UDP-N-acetyl-D-glucosamine + beta-D-galactosyl-1,3-N-acetyl-D-galactosaminyl-methyl -> UDP + beta-D-galactosyl-1,3-(N-acetyl-beta-D-glucosaminyl-1,6)-N-acetyl-D-galactosaminyl-methyl [Schachter 1989]; UDP-N-acetyl-D-glucosamine + beta-D-galactosyl-1,3-N-acetyl-D-galactosaminyl-o-nitrophenyl -> UDP + beta-D-galactosyl-1,3-(N-acetyl-beta-D-glucosaminyl-1,6)-N-acetyl-D-galactosaminyl-o-nitrophenyl [Schachter 1989, Kuhns 1993, Brockhausen 1983]; UDP-N-acetyl-D-glucosamine + beta-D-galactosyl-1,3-N-acetyl-D-galactosaminyl-p-nitrophenyl -> UDP + beta-D-galactosyl-1,3-(N-acetyl-beta-D-glucosaminyl-1,6)-N-acetyl-D-galactosaminyl-p-nitrophenyl [Schachter 1989, Kuhns 1993, Toki 1994]; UDP-N-acetyl-D-glucosamine + beta-D-galactosyl-1,3-N-acetyl-D-galactosaminyl-phenyl -> UDP + beta-D-galactosyl-1,3-(N-acetyl-beta-D-glucosaminyl-1,6)-N-acetyl-D-galactosaminyl-phenyl [Schachter 1989, Kuhns 1993]; UDP-N-acetyl-D-glucosamine + beta-D-galactosyl-1,3-N-acetyl-D-galactosaminyl-R -> UDP + beta-D-galactosyl-1,3-(N-acetyl-beta-D-glucosaminyl-1,6)-N-acetyl-D-galactosaminyl-R (i.e. core class 1, R: polypeptide; product: i.e. core class 2) [Schachter 1989]; UDP-N-acetyl-D-glucosamine + fucosyl-alpha-1,2-galactosyl-beta-1,3-N-acetyl-D-galactosaminyl-R -> UDP + fucosyl-alpha-1,2-galactosyl-beta-1,3-(N-acetyl-beta-D-glucosaminyl-1,6)-N-acetyl-D-galactosaminyl-R (low activity) [Schachter 1989]; UDP-N-acetyl-D-glucosamine + N-acetylgalactosaminyl-Ser(Thr)-mucin -> ? [Schachter 1989]; UDP-N-acetyl-D-glucosamine + submaxillary mucin polypeptide -> ? (porcine acceptor substrate) [Schachter 1989]; attachment of UDPGlcNAc to serine or threonine residue [Mendicino 1998]; UDP-N-acetyl-D-glucosamine + beta-D-galactosyl-1,3-N-acetyl-D-galactosaminyl-R -> UDP + beta-D-galactosyl-1,3-(N-acetyl-beta-D-glucosaminyl-1,6)-N-acetyl-D-galactosaminyl-R (highly specific for UDP-N-acetyl-D-glucosamine) [Mendicino 1998]
Substrates and products in Sus scrofa: UDP-N-acetyl-D-glucosamine + trachea mucin -> ? (acceptor substrate is deglycosylated) [Mendicino 1998]; UDP-N-acetyl-D-glucosamine + trachea mucin -> ? (porcine or human trachea mucin) [Mendicino 1998]; UDP-N-acetyl-alpha-D-glucosamine + beta-D-galactosyl-1,3-N-acetyl-alpha-D-galactosaminyl-benzyl -> UDP + beta-D-galactosyl-1,3-(N-acetyl-beta-D-glucosaminyl-1,6)-N-acetyl-D- galactosaminyl-benzyl [Kuhns 1993]; UDP-N-acetyl-D-glucosamine + 3-deoxy-beta-D-galactosyl-1,3-N-acetyl-D-galactosaminyl-benzyl -> UDP + 3-deoxy-beta-D-galactosyl-1,3-(N-acetyl-beta-D-glucosaminyl-1,6)-N-acetyl-D-galactosaminyl-benzyl [Kuhns 1993]; UDP-N-acetyl-D-glucosamine + 4-deoxy-beta-D-galactosyl-1,3-N-acetyl-D-galactosaminyl-benzyl -> UDP + 4-deoxy-beta-D-galactosyl-1,3-(N-acetyl-beta-D-glucosaminyl-1,6)-N-acetyl-D-galactosaminyl-benzyl [Kuhns 1993]; UDP-N-acetyl-D-glucosamine + beta-D-galactosyl-1,3-(6-deoxy)-N-acetyl-D-galactosaminyl-benzyl -> ? [Kuhns 1993, Toki 1994]; UDP-N-acetyl-D-glucosamine + beta-D-galactosyl-1,3-N-acetyl-D-galactosaminyl-benzyl -> UDP + beta-D-galactosyl-1,3-(N-acetyl-beta-D-glucosaminyl-1,6)-N-acetyl-D-galactosaminyl-benzyl (requirement for the 4- and 6-hydroxyls of N-acetyl-galactosamine and the hydroxyl of galactose in the acceptor substrate) [Kuhns 1993]; UDP-N-acetyl-D-glucosamine + beta-D-galactosyl-1,3-N-acetyl-D-galactosaminyl-R -> UDP + beta-D-galactosyl-1,3-(N-acetyl-beta-D-glucosaminyl-1,6)-N-acetyl-D-galactosaminyl-R (product: i.e. core class 2) [Kuhns 1993, Brockhausen 1983]; UDP-N-acetyl-D-glucosamine + benzyl 2-acetamido-2-deoxy-alpha-D-galactopyranoside -> ? [Brockhausen 1983]; UDP-N-acetyl-D-glucosamine + phenyl 2-acetamido-2-deoxy-alpha-D-galactopyranoside -> ? [Brockhausen 1983]; UDP-N-acetyl-D-glucosamine + beta-D-galactosyl-1,3-N-acetyl-D-galactosaminyl-R -> UDP + beta-D-galactosyl-1,3-(N-acetyl-beta-D-glucosaminyl-1,6)-N-acetyl-D-galactosaminyl-R [Brockhausen 1985]
Metals and ions in Sus scrofa: Mn2+ (slight stimulation, 5 mM, inhibits at higher concentration) [Schachter 1989]; Mn2+ (required, 5-7.5 mM) [Mendicino 1998]; stimulation by divalent cations [Kuhns 1993]
Activators (+) in Sus scrofa: Triton X-100 (activation, 0.1% v/v) [Schachter 1989]; Triton X-100 (inactivates at higher concentrations, pig stomach) [Schachter 1989]
Inhibitors (-) in Sus scrofa: Mn2+ [Schachter 1989]; Triton X-100 (activation at 0.1% v/v, inhibition at higher concentrations, pig stomach) [Schachter 1989]; Mn2+ (concentration above 7.5 mM) [Mendicino 1998]; Cu2+ [Kuhns 1993]
KM in Sus scrofa: 1 mM for UDP-N-acetyl-D-glucosamine [Schachter 1989]; 5.2 mM for porcine submaxillary mucin polypeptide [Schachter 1989]; 0.0063 mM for UDP-N-acetyl-D-glucosamine [Mendicino 1998]; 1.1 mM for beta-D-galactosyl-1,3-N-acetyl-alpha-D-galactosaminyl-benzyl [Kuhns 1993]; 1.4 mM for beta-D-galactosyl-1,3-N-acetyl-alpha-D-galactosaminyl-benzyl [Kuhns 1993]; 5 mM for 4-deoxy-beta-D-galactosyl-1,3-N-acetyl-D-galactosaminyl-benzyl [Kuhns 1993]; 5.5 mM for 3-deoxy-beta-D-galactosyl-1,3-N-acetyl-D-galactosaminyl-benzyl [Kuhns 1993]
Specific activity in Sus scrofa: overview: enzyme activities with several substrates [Kuhns 1993]
Localisation in Sus scrofa: microsome [Schachter 1989, Mendicino 1998, Kuhns 1993, Brockhausen 1985, Toki 1994]
Source tissue in Sus scrofa: colon [Schachter 1989, Brockhausen 1985, Toki 1994]; stomach [Schachter 1989, Brockhausen 1985]; submaxillary gland (not) [Schachter 1989, Brockhausen 1985]; trachea [Schachter 1989, Mendicino 1998]; tracheal epithelium [Mendicino 1998]; gastric mucosa [Kuhns 1993, Brockhausen 1983, Toki 1994]
Subunits in Sus scrofa: monomer (1 * 70000, SDS-PAGE) [Mendicino 1998]
Molecular weight in Sus scrofa: 70000 Da (gel filtration) [Mendicino 1998]
pH optimum in Sus scrofa: 7 [Schachter 1989]; 7.2 [Mendicino 1998]
pH range in Sus scrofa: 6.7-7.8 (broad optimum) [Mendicino 1998]
Temperature optimum in Sus scrofa: 30 °C (assay at) [Schachter 1989]
Thermal stability in Sus scrofa: 37 °C (decrease of activity, in the presence of Triton X-100) [Schachter 1989]
Storage in Sus scrofa: -70°C, microsomal preparation, detergent-free 0.25 M sucrose suspension, several years [Schachter 1989]

Protein in Rattus norvegicus: studied in [Schachter 1989, Kuhns 1993, Brockhausen 1983, Brockhausen 1985, Toki 1994, Koya 1999]
Natural substrates and products in Rattus norvegicus: overview: structure of O-glycans [Schachter 1989]; UDP-N-acetyl-D-glucosamine + beta-D-galactosyl-1,3-N-acetyl-D-galactosaminyl-R -> UDP + beta-D-galactosyl-1,3-(N-acetyl-beta-D-glucosaminyl-1,6)-N-acetyl-D-galactosaminyl-R (involved in biosynthesis of O-glycans core class 2) [Schachter 1989, Kuhns 1993, Koya 1999]; UDP-N-acetyl-D-glucosamine + beta-D-galactosyl-1,3-N-acetyl-D-galactosaminyl-R -> UDP + beta-D-galactosyl-1,3-(N-acetyl-beta-D-glucosaminyl-1,6)-N-acetyl-D-galactosaminyl-R (involved in mucin oligosaccharide biosynthesis) [Schachter 1989, Brockhausen 1983]; enzyme is developmentally regulated, increased activity in hearts of diabetic organisms, regulation by hyperglycemia and insulin [Koya 1999]
Substrates and products in Rattus norvegicus: no substrate: galactosyl-beta-1,3-N-acetyl-D-galactosamine [Schachter 1989]; UDP-N-acetyl-alpha-D-glucosamine + porcine submaxillary mucin polypeptide -> ? [Schachter 1989]; UDP-N-acetyl-D-glucosamine + beta-D-galactosyl-1,3-N-acetyl-D-galactosamine -> UDP + beta-D-galactosyl-1,3-(N-acetyl-beta-D-glucosaminyl-1,6)-N-acetyl-D-galactosamine [Schachter 1989]; UDP-N-acetyl-D-glucosamine + beta-D-galactosyl-1,3-N-acetyl-D-galactosaminyl-benzyl -> UDP + beta-D-galactosyl-1,3-(N-acetyl-beta-D-glucosaminyl-1,6)-N-acetyl-D-galactosaminyl-benzyl [Schachter 1989, Brockhausen 1983]; UDP-N-acetyl-D-glucosamine + beta-D-galactosyl-1,3-N-acetyl-D-galactosaminyl-methyl -> UDP + beta-D-galactosyl-1,3-(N-acetyl-beta-D-glucosaminyl-1,6)-N-acetyl-D-galactosaminyl-methyl [Schachter 1989]; UDP-N-acetyl-D-glucosamine + beta-D-galactosyl-1,3-N-acetyl-D-galactosaminyl-o-nitrophenyl -> UDP + beta-D-galactosyl-1,3-(N-acetyl-beta-D-glucosaminyl-1,6)-N-acetyl-D-galactosaminyl-o-nitrophenyl [Schachter 1989, Kuhns 1993, Brockhausen 1983]; UDP-N-acetyl-D-glucosamine + beta-D-galactosyl-1,3-N-acetyl-D-galactosaminyl-p-nitrophenyl -> UDP + beta-D-galactosyl-1,3-(N-acetyl-beta-D-glucosaminyl-1,6)-N-acetyl-D-galactosaminyl-p-nitrophenyl [Schachter 1989, Kuhns 1993, Toki 1994]; UDP-N-acetyl-D-glucosamine + beta-D-galactosyl-1,3-N-acetyl-D-galactosaminyl-phenyl -> UDP + beta-D-galactosyl-1,3-(N-acetyl-beta-D-glucosaminyl-1,6)-N-acetyl-D-galactosaminyl-phenyl [Schachter 1989, Kuhns 1993]; UDP-N-acetyl-D-glucosamine + beta-D-galactosyl-1,3-N-acetyl-D-galactosaminyl-R -> UDP + beta-D-galactosyl-1,3-(N-acetyl-beta-D-glucosaminyl-1,6)-N-acetyl-D-galactosaminyl-R (i.e. core class 1, R: polypeptide; product: i.e. core class 2) [Schachter 1989]; UDP-N-acetyl-D-glucosamine + fucosyl-alpha-1,2-galactosyl-beta-1,3-N-acetyl-D-galactosaminyl-R -> UDP + fucosyl-alpha-1,2-galactosyl-beta-1,3-(N-acetyl-beta-D-glucosaminyl-1,6)-N-acetyl-D-galactosaminyl-R (low activity) [Schachter 1989]; UDP-N-acetyl-D-glucosamine + N-acetylgalactosaminyl-Ser(Thr)-mucin -> ? [Schachter 1989]; UDP-N-acetyl-D-glucosamine + submaxillary mucin polypeptide -> ? (porcine acceptor substrate) [Schachter 1989]; UDP-N-acetyl-alpha-D-glucosamine + beta-D-galactosyl-1,3-N-acetyl-alpha-D-galactosaminyl-benzyl -> UDP + beta-D-galactosyl-1,3-(N-acetyl-beta-D-glucosaminyl-1,6)-N-acetyl-D- galactosaminyl-benzyl [Kuhns 1993]; UDP-N-acetyl-D-glucosamine + 3-deoxy-beta-D-galactosyl-1,3-N-acetyl-D-galactosaminyl-benzyl -> UDP + 3-deoxy-beta-D-galactosyl-1,3-(N-acetyl-beta-D-glucosaminyl-1,6)-N-acetyl-D-galactosaminyl-benzyl [Kuhns 1993]
Substrates and products in Rattus norvegicus: UDP-N-acetyl-D-glucosamine + 4-deoxy-beta-D-galactosyl-1,3-N-acetyl-D-galactosaminyl-benzyl -> UDP + 4-deoxy-beta-D-galactosyl-1,3-(N-acetyl-beta-D-glucosaminyl-1,6)-N-acetyl-D-galactosaminyl-benzyl [Kuhns 1993]; UDP-N-acetyl-D-glucosamine + beta-D-galactosyl-1,3-(6-deoxy)-N-acetyl-D-galactosaminyl-benzyl -> ? [Kuhns 1993, Toki 1994]; UDP-N-acetyl-D-glucosamine + beta-D-galactosyl-1,3-N-acetyl-D-galactosaminyl-benzyl -> UDP + beta-D-galactosyl-1,3-(N-acetyl-beta-D-glucosaminyl-1,6)-N-acetyl-D-galactosaminyl-benzyl (requirement for the 4- and 6-hydroxyls of N-acetyl-galactosamine and the hydroxyl of galactose in the acceptor substrate) [Kuhns 1993]; UDP-N-acetyl-D-glucosamine + beta-D-galactosyl-1,3-N-acetyl-D-galactosaminyl-R -> UDP + beta-D-galactosyl-1,3-(N-acetyl-beta-D-glucosaminyl-1,6)-N-acetyl-D-galactosaminyl-R (product: i.e. core class 2) [Kuhns 1993, Brockhausen 1983]; UDP-N-acetyl-D-glucosamine + benzyl 2-acetamido-2-deoxy-alpha-D-galactopyranoside -> ? [Brockhausen 1983]; UDP-N-acetyl-D-glucosamine + phenyl 2-acetamido-2-deoxy-alpha-D-galactopyranoside -> ? [Brockhausen 1983]; UDP-N-acetyl-D-glucosamine + beta-D-galactosyl-1,3-N-acetyl-D-galactosaminyl-R -> UDP + beta-D-galactosyl-1,3-(N-acetyl-beta-D-glucosaminyl-1,6)-N-acetyl-D-galactosaminyl-R [Brockhausen 1985, Koya 1999]
Metals and ions in Rattus norvegicus: Mn2+ (slight stimulation, 5 mM, inhibits at higher concentration) [Schachter 1989]; stimulation by divalent cations [Kuhns 1993]
Activators (+) in Rattus norvegicus: Triton X-100 (activation, 0.1% v/v) [Schachter 1989]
Inhibitors (-) in Rattus norvegicus: Mn2+ [Schachter 1989]; Cu2+ [Kuhns 1993]
KM in Rattus norvegicus: 1 mM for UDP-N-acetyl-D-glucosamine [Schachter 1989]; 5.2 mM for porcine submaxillary mucin polypeptide [Schachter 1989]; 1.2 mM for beta-D-galactosyl-1,3-N-acetyl-alpha-D-galactosaminyl-benzyl [Kuhns 1993]; 4.2 mM for 4-deoxy-beta-D-galactosyl-1,3-N-acetyl-D-galactosaminyl-benzyl [Kuhns 1993]; 4.3 mM for 3-deoxy-beta-D-galactosyl-1,3-N-acetyl-D-galactosaminyl-benzyl [Kuhns 1993]
Specific activity in Rattus norvegicus: overview: enzyme activities with several substrates [Kuhns 1993]
Localisation in Rattus norvegicus: microsome [Schachter 1989, Kuhns 1993, Brockhausen 1985, Toki 1994]
Source tissue in Rattus norvegicus: colon [Schachter 1989, Brockhausen 1985, Toki 1994]; not in rat liver [Schachter 1989]; small intestine [Schachter 1989]; stomach [Schachter 1989, Brockhausen 1985]; submaxillary gland [Schachter 1989, Brockhausen 1983, Brockhausen 1985]; colonic mucosa [Kuhns 1993, Brockhausen 1983]
pH optimum in Rattus norvegicus: 7 [Schachter 1989]
Temperature optimum in Rattus norvegicus: 30 °C (assay at) [Schachter 1989]
Thermal stability in Rattus norvegicus: 37 °C (decrease of activity, in the presence of Triton X-100) [Schachter 1989]
Storage in Rattus norvegicus: -70°C, microsomal preparation, detergent-free 0.25 M sucrose suspension, several years [Schachter 1989]
Purification in Rattus norvegicus: recombinant as GST fusion protein from a bacterial expression system [Koya 1999]
Names used in Rattus norvegicus: core 2 GlcNAc-T [Koya 1999]

Protein in Bos taurus: studied in [Schachter 1989, Singh 2004]; human Panc 1/MUC1f cells stably transfected with pcDNA3.1 containing bC2GnT-1 cDNA controlled by CMV promoter. Butyrate treatment enhances C2GnT activity in Panc 1/MUC1f-bC2GnT-1 cells in a time and butyrate concentration dependent fashion [Radhakrishnan 2007]
Natural substrates and products in Bos taurus: overview: structure of O-glycans [Schachter 1989]; UDP-N-acetyl-D-glucosamine + beta-D-galactosyl-1,3-N-acetyl-D-galactosaminyl-R -> UDP + beta-D-galactosyl-1,3-(N-acetyl-beta-D-glucosaminyl-1,6)-N-acetyl-D-galactosaminyl-R (involved in biosynthesis of O-glycans core class 2) [Schachter 1989]; UDP-N-acetyl-D-glucosamine + beta-D-galactosyl-1,3-N-acetyl-D-galactosaminyl-R -> UDP + beta-D-galactosyl-1,3-(N-acetyl-beta-D-glucosaminyl-1,6)-N-acetyl-D-galactosaminyl-R (involved in mucin oligosaccharide biosynthesis) [Schachter 1989]; the enzyme catalyzes the formation of all mucin beta1,6-N-acetylglucosaminides, including core 2, core 4, and blood group I structures [Singh 2004]
Substrates and products in Bos taurus: no substrate: galactosyl-beta-1,3-N-acetyl-D-galactosamine [Schachter 1989]; UDP-N-acetyl-alpha-D-glucosamine + porcine submaxillary mucin polypeptide -> ? [Schachter 1989]; UDP-N-acetyl-D-glucosamine + beta-D-galactosyl-1,3-N-acetyl-D-galactosamine -> UDP + beta-D-galactosyl-1,3-(N-acetyl-beta-D-glucosaminyl-1,6)-N-acetyl-D-galactosamine [Schachter 1989]; UDP-N-acetyl-D-glucosamine + beta-D-galactosyl-1,3-N-acetyl-D-galactosaminyl-benzyl -> UDP + beta-D-galactosyl-1,3-(N-acetyl-beta-D-glucosaminyl-1,6)-N-acetyl-D-galactosaminyl-benzyl [Schachter 1989]; UDP-N-acetyl-D-glucosamine + beta-D-galactosyl-1,3-N-acetyl-D-galactosaminyl-methyl -> UDP + beta-D-galactosyl-1,3-(N-acetyl-beta-D-glucosaminyl-1,6)-N-acetyl-D-galactosaminyl-methyl [Schachter 1989]; UDP-N-acetyl-D-glucosamine + beta-D-galactosyl-1,3-N-acetyl-D-galactosaminyl-o-nitrophenyl -> UDP + beta-D-galactosyl-1,3-(N-acetyl-beta-D-glucosaminyl-1,6)-N-acetyl-D-galactosaminyl-o-nitrophenyl [Schachter 1989]; UDP-N-acetyl-D-glucosamine + beta-D-galactosyl-1,3-N-acetyl-D-galactosaminyl-p-nitrophenyl -> UDP + beta-D-galactosyl-1,3-(N-acetyl-beta-D-glucosaminyl-1,6)-N-acetyl-D-galactosaminyl-p-nitrophenyl [Schachter 1989]; UDP-N-acetyl-D-glucosamine + beta-D-galactosyl-1,3-N-acetyl-D-galactosaminyl-phenyl -> UDP + beta-D-galactosyl-1,3-(N-acetyl-beta-D-glucosaminyl-1,6)-N-acetyl-D-galactosaminyl-phenyl [Schachter 1989]; UDP-N-acetyl-D-glucosamine + beta-D-galactosyl-1,3-N-acetyl-D-galactosaminyl-R -> UDP + beta-D-galactosyl-1,3-(N-acetyl-beta-D-glucosaminyl-1,6)-N-acetyl-D-galactosaminyl-R (i.e. core class 1, R: polypeptide; product: i.e. core class 2) [Schachter 1989]; UDP-N-acetyl-D-glucosamine + fucosyl-alpha-1,2-galactosyl-beta-1,3-N-acetyl-D-galactosaminyl-R -> UDP + fucosyl-alpha-1,2-galactosyl-beta-1,3-(N-acetyl-beta-D-glucosaminyl-1,6)-N-acetyl-D-galactosaminyl-R (low activity) [Schachter 1989]; UDP-N-acetyl-D-glucosamine + N-acetylgalactosaminyl-Ser(Thr)-mucin -> ? [Schachter 1989]; UDP-N-acetyl-D-glucosamine + submaxillary mucin polypeptide -> ? (porcine acceptor substrate) [Schachter 1989]
Metals and ions in Bos taurus: Mn2+ (slight stimulation, 5 mM, inhibits at higher concentration) [Schachter 1989]
Activators (+) in Bos taurus: Triton X-100 (activation, 0.1% v/v) [Schachter 1989]
Inhibitors (-) in Bos taurus: Mn2+ [Schachter 1989]
KM in Bos taurus: 1 mM for UDP-N-acetyl-D-glucosamine [Schachter 1989]; 5.2 mM for porcine submaxillary mucin polypeptide [Schachter 1989]
Localisation in Bos taurus: microsome [Schachter 1989]
Source tissue in Bos taurus: trachea [Schachter 1989]
pH optimum in Bos taurus: 7 [Schachter 1989]
Temperature optimum in Bos taurus: 30 °C (assay at) [Schachter 1989]
Thermal stability in Bos taurus: 37 °C (decrease of activity, in the presence of Triton X-100) [Schachter 1989]
Storage in Bos taurus: -70°C, microsomal preparation, detergent-free 0.25 M sucrose suspension, several years [Schachter 1989]
Cloning in Bos taurus: CHO cells stably transfected with a pSEcTag plasmid, This plasmid contains bC2GnT-M cDNA devoid of the 5'-sequence coding the cytoplasmic tail and transmembrane domain [Singh 2004]
Names used in Bos taurus: bC2GnT-M [Singh 2004]; core 2 N-acetylglucosaminyltransferase-M [Singh 2004]; C2GnT [Radhakrishnan 2007]; core 2 N-acetylglucosaminyltransferase [Radhakrishnan 2007]

References:
[Schachter 1989] Schachter, H.; Brockhausen, I.; Hull, E. High-performance liquid chromatography assays for N-acetylglucosaminyltransferases involved in N- and O-glycan synthesis (1989), Methods Enzymol., 179, 351-397.
[Mendicino 1998] Mendicino, J.; Sangadala, S. Purification and characterization of UDP-GalNAc:polypeptide N-acetylgalactosaminyltransferase from swine trachea epithelium (1998), Mol. Cell. Biochem., 185, 135-145.
[Kuhns 1993] Kuhns, W.; Rutz, V.; Paulsen, H.; Matta, K.L.; Baker, M.A.; Barner, M.; Granovsky, M.; Brockhausen, I. Processing O-glycan core 1, Galb1-3GalNAca-R. Specificities of core 2, UDP-GlcNAc: Galbeta1-3GalNAc-R(GlcNAc to GalNAc) beta6-N-acetylglucosaminyltransferase and CMP-sialic acid: Galbeta1-3GalNAc-R alpha3-sialyltransferase (1993), Glycoconjugate J., 10, 381-394.
[Brockhausen 1983] Brockhausen, I.; Rachaman, E.S.; Matta, K.L.; Schachter, H. The separation by liquid chromatography (under elevated pressure) of phenyl, benzyl, and O-nitrophenyl glycosides of oligosaccharides. Analysis of substrates and products for four N-acetyl-D-glucosaminyl-transferases involved in mucin synthesis (1983), Carbohydr. Res., 120, 3-16.
[Brockhausen 1985] Brockhausen, I.; Matta, K.L.; Orr, J.; Schachter, H. Mucin synthesis. UDP-GlcNAc:GalNAc-R beta 3-N-acetylglucosaminyltransferase and UDP-GlcNAc:GlcNAc beta 1-3GalNAc-R (GlcNAc to GalNAc) beta 6-N-acetylglucosaminyltransferase from pig and rat colon mucosa (1985), Biochemistry, 24, 1866-1874.
[Williams 1980a] Williams, D.; Schachter, H. Mucin synthesis. I. Detection in canine submaxillary glands of an N-acetylglucosaminyltransferase which acts on mucin substrates (1980), J. Biol. Chem., 255, 11247-11252.
[Williams 1980b] Williams, D.; Longmore, G.; Matta, K.L.; Schachter, H. Mucin synthesis. II. Substrate specificity and product identification studies on canine submaxillary gland UDP-GlcNAc:Gal beta 1-3GalNAc(GlcNAc leads to GalNAc) beta 6-N-acetylglucosaminyltransferase (1980), J. Biol. Chem., 255, 11253-11261.
[Toki 1994] Toki, D.; Granovsky, M.A.; Reck, F.; Kuhns, W.; Baker, M.A.; Matta, K.L.; Brockhausen, I. Inhibition of UDP-GlcNAc:Gal beta 1-3GalNAc-R (GlcNAc to GalNAc) beta 6-N-acetylglucosaminyltransferase from acute myeloid leukaemia cells by photoreactive nitrophenyl substrate derivatives (1994), Biochem. Biophys. Res. Commun., 198, 417-423.
[Koya 1999] Koya, D.; Dennis, J.W.; Warren, C.E.; Takahara, N.; Schoen, F.J.; Nishio, Y.; Nakajima, T.; Lipes, M.A.; King, G.L. Overexpression of core 2 N-acetylglycosaminyltransferase enhances cytokine actions and induces hypertrophic myocardium in transgenic mice (1999), FASEB J., 13, 2329-2337.
[Singh 2004] Singh, J.; Khan, G.A.; Kinarsky, L.; Cheng, H.; Wilken, J.; Choi, K.H.; Bedows, E.; Sherman, S.; Cheng, P.W. Identification of disulfide bonds among the nine core 2 N-acetylglucosaminyltransferase-M cysteines conserved in the mucin beta6-N-acetylglucosaminyltransferase family (2004), J. Biol. Chem., 279, 38969-38977.
[Radhakrishnan 2007] Radhakrishnan, P.; Beum, P.V.; Tan, S.; Cheng, P.W. Butyrate induces sLex synthesis by stimulation of selective glycosyltransferase genes (2007), Biochem. Biophys. Res. Commun., 359, 457-462.